RPUSD1
Organism: Homo sapiens
Identifier: Q9UJJ7
Protein name: Pseudouridylate synthase RPUSD1

Regulation collected from pathway and interaction resources:
ESR1 (Estrogen receptor) regulates transcription of RPUSD1 [HTRIdb; PMID 18414489]
MYC (Myc proto-oncogene protein) regulates transcription of RPUSD1 [ENCODE-proximal, HTRIdb; PMID 18414489]

Intercellular roles and location: intracellular